acanb (ZFIN:ZDB-GENE-100422-16)
Organism: Danio rerio
Type: Gene Ontology causal activity model

Annotated activities:
- acanb acts causally upstream of or within fin regeneration [PMID 26828861]